EC 2.3.1.212: benzalacetone synthase

Reaction catalysed:
- 4-coumaroyl-CoA + malonyl-CoA + H2O + H(+) = 4-hydroxybenzalacetone + 2 CO2 + 2 CoA
Comments:
- A polyketide synthase that catalyzes the C6-C4 skeleton of phenylbutanoids in higher plants.
Class: Transferases (EC 2.-.-.-) > Acyltransferases (EC 2.3.-.-) > Transferring groups other than amino-acyl groups (EC 2.3.1.-)
Rhea reactions: 4-coumaroyl-CoA + malonyl-CoA + H2O + H(+) = 4-hydroxybenzalacetone + 2 CO2 + 2 CoA (RHEA:34483)
Pathways recorded on its proteins:
- Secondary metabolite biosynthesis; flavonoid biosynthesis (2)

Swiss-Prot proteins (2 in 2 organisms):
- Rheum palmatum (Chinese rhubarb): BAS (Q94FV7)
- Rubus idaeus (Raspberry): PKS4 (B0LDU5)
